EC 1.14.14.133: 1,8-cineole 2-endo-monooxygenase (BRENDA)
Synonyms: CinA, CYP176A, CYP176A1, EC 1.14.13.156, P450cin
KEGG pathways: Biosynthesis of secondary metabolites; Monoterpenoid biosynthesis

Slessor, K.E.; Farlow, A.J.; Cavaignac, S.M.; Stok, J.E.; De Voss, J.J. Oxygen activation by P450(cin): Protein and substrate mutagenesis (2011), Arch. Biochem. Biophys., 507, 154-162.
Organisms: Citrobacter braakii
Protein: cinA (Q8VQF6)
Substrates and products: 1,8-cineole + [reduced flavodoxin] + O2 -> (1R)-6beta-hydroxycineole + [oxidized flavodoxin] + H2O (product: single product); 2,2-dimethylbicyclo[2.2.2]octane + [reduced flavodoxin] + O2 -> ? + [oxidized flavodoxin] + H2O (i.e. cinane; product: identification of least seven oxidised derivatives); camphane + [reduced flavodoxin] + O2 -> camphor + [oxidized flavodoxin] + H2O (product: main product in presence of excess NADPH, plus epi-camphor at a rate of 3:1, and several minor products); a hydroxyl group on the substrate is vital, and in its absence catalytic turnover is effectively abolished. In the absence of the ethereal oxygen there is still a significant amount of coupling of the NADPH-reducing equivalents to the formation of oxidised product. The substrate itself is not important in controlling oxygen activation, but is essential for regio- and stereoselective substrate oxidation
Variants: N242T (significant drop in the rate of NADPH consumption. In addition to wild-type product (1R)-6beta-hydroxycineole, products (1R)-6alpha-hydroxycineole 2b and (1S)-6alpha-hydroxycineole are formed at 22% and 31%, respectively); N242T/T243A (significant drop in the rate of NADPH consumption. In addition to wild-type product (1R)-6beta-hydroxycineole, products (1R)-6alpha-hydroxycineole 2b and (1S)-6alpha-hydroxycineole are formed at 18% and 39%, respectively); T243A (increase in the rate of NADPH consumption of 30%. Like in wild-type, single product is (1R)-6beta-hydroxycineole. T243 is not involved in controlling the protonation of the hydroperoxy species)

Meharenna, Y.T.; Li, H.; Hawkes, D.B.; Pearson, A.G.; De Voss, J.; Poulos, T.L. Crystal structure of P450cin in a complex with its substrate, 1,8-cineole, a close structural homologue to D-camphor, the substrate for P450cam (2004), Biochemistry, 43, 9487-9494.
Organisms: Citrobacter braakii
Protein: cinA (Q8VQF6)
Crystal structure: in complex with substrate 1,8-cineole, to 1.7 A resolution, and comparison with P450cam, EC 1.14.15.1. The active site of cytochrome P450cin is substantially different from that of cytochrome P450cam in that the B' helix, essential for substrate binding in many cytochrome P450s, is replaced by an ordered loop that results in substantial changes in active site topography. Cytochrome P450cin does not have the conserved threonine, Thr252 in cytochrome P450cam. Instead, the analogous residue in cytochrome P450cin is Asn242, which provides the only direct protein H-bonding interaction with the substrate. Cytochrome P450cin uses a flavodoxin-like redox partner to reduce the heme iron rather than the more traditional ferredoxin-like Fe2S2 redox partner used by cytochrome P450cam

Hawkes, D.B.; Slessor, K.E.; Bernhardt, P.V.; De Voss, J.J. Cloning, expression and purification of cindoxin, an unusual Fmn-containing cytochrome p450 redox partner (2010), ChemBioChem, 11, 1107-1114.
Organisms: Citrobacter braakii
Protein: cinA (Q8VQF6)
Cofactors: FMN (redox partner is cindoxin, containing FMN. Cindoxin might be different to other flavodoxins that interact with P450s, as both redox states of cindoxin could be catalytically relevant. Cindoxin supports regio- and stereoselective P450cin-catalysed cineole oxidation to (1R)-6beta-hydroxycineole with turnover rates up to 1500 per min)
Names used: CYP176A1

Hawkes, D.B.; Adams, G.W.; Burlingame, A.L.; Ortiz de Montellano, P.R.; De Voss, J.J. Cytochrome P450(cin) (CYP176A), isolation, expression, and characterization (2002), J. Biol. Chem., 277, 27725-27732.
Organisms: Citrobacter braakii
Protein: cinA (Q8VQF6) (CinA, part of putative operon consisting of three open reading frames. CinB and cinC appear to encode the expected redox partners for a catalytically functional P450 system)
Substrates and products: 1,8-cineole + [reduced flavodoxin] + O2 -> (1R)-6beta-hydroxycineole + [oxidized flavodoxin] + H2O (enzyme displays a high affinity for cineole 1 with KD 0.7 microM, and a large spin state change of the heme iron associated with binding of cineole)
Cofactors: heme (large spin state change of the heme iron associated with binding of cineole)
Subunits: x * 45000, SDS-PAGE
Molecular weight: 45000 Da (x * 45000, SDS-PAGE)
Cloning: expression in Escherichia coli
Names used: CYP176A

Kimmich, N.; Das, A.; Sevrioukova, I.; Meharenna, Y.; Sligar, S.G.; Poulos, T.L. Electron transfer between cytochrome P450cin and its FMN-containing redox partner, cindoxin (2007), J. Biol. Chem., 282, 27006-27011.
Organisms: Citrobacter braakii
Protein: cinA (Q8VQF6)
Substrates and products: 1,8-cineole + [reduced flavodoxin] + O2 -> (1R)-6beta-hydroxycineole + [oxidized flavodoxin] + H2O
Cofactors: FMN (the FAD/FMN reductase consists of two separate polypeptides where the FMN protein, cindoxin, shuttles electrons between the FAD-containing cindoxin reductase and P450cin. Reaction is highly ionic strength-dependent. The fully reduced hydroquinone is the electron-donating species. Surface interactions are rather different from other P450 proteins)

Meharenna, Y.T.; Slessor, K.E.; Cavaignac, S.M.; Poulos, T.L.; De Voss, J.J. The critical role of substrate-protein hydrogen bonding in the control of regioselective hydroxylation in p450cin (2008), J. Biol. Chem., 283, 10804-10812.
Organisms: Citrobacter braakii
Protein: cinA (Q8VQF6)
Substrates and products: 1,8-cineole + [reduced flavodoxin] + O2 -> 6beta-hydroxycineole + [oxidized flavodoxin] + H2O
Variants: N242A (no change in characteristic CO-bound spectrum and spectrally determined KD for substrate binding. Mutation leads to modest effects on enzyme activity and on the diversion of the NADPH-reducing equivalent toward unproductive peroxide formation, but results in a reorientation of the substrate such that (R)-6'-hydroxycineole is a major product)
Crystal structure: X-ray crystal structures of the substrate-free and -bound N242A mutant to 2.0 and 3.0 A resolution, respcetively. Mutation results in a reorientation of the substrate such that (R)-6'-hydroxycineole should be a major product

Madrona, Y.; Hollingsworth, S.; Tripathi, S.; Fields, J.; Rwigema, J.; Tobias, D.; Poulos, T. Crystal structure of cindoxin, the P450cin redox partner (2014), Biochemistry, 53, 1435-1446 .
Organisms: Citrobacter braakii
Protein: cinA (Q8VQF6)
Natural substrates and products: 1,8-cineole + [reduced NADPH-hemoprotein reductase] + O2 -> 2-endo-hydroxy-1,8-cineole + [oxidized NADPH-hemoprotein reductase] + H2O
Cofactors: cytochrome P-450; NADPH-hemoprotein reductase (A flavoprotein containing both FMN and FAD. This enzyme catalyses the transfer of electrons from NADPH, an obligatory two-electron donor, to microsomal P-450 monooxygenases, EC 1.14.14._)
Activators (+): cindoxin (Cdx, UniProt ID Q8VQF4, the FMN-containing redox partner to P450cin. Brownian dynamics-molecular dynamics docking method is used to produce a model of Cdx with its redox partner, enzyme P450cin, overview. Potential importance of Cdx Tyr96 in bridging the FMN and heme cofactors as well P450cin Arg102 and Arg346. Arg346 plays an important role in electron transfer. Arg102 also interacts with a P450cin heme propionate. Redox partner binding stabilizes the open low-spin conformation of P450cam and greatly decreases the stability of the oxy complex. Crystal structure determination of wild-type and mutant cindoxins)
KM: stopped-flow oxyP450cin formation and P450cin-Cdx electron transfer analysis
kcat: 44 s-1 for [reduced NADPH-hemoprotein reductase] (pH 7.5, 22°C, P450cin mutant R346A); 82.4 s-1 for [reduced NADPH-hemoprotein reductase] (pH 7.5, 22°C, P450cin mutant R102A)
Function: redox partner binding stabilizes the open low-spin conformation of P450cam and greatly decreases the stability of the oxy complex
Variants: R102A (site-directed mutagenesis, the mutant is unable to bind the redox partner cindoxin and shows only 5% of wild-type enzyme NADPH turnover); R346A (site-directed mutagenesis, the mutant is unable to bind the redox partner cindoxin and shows only 10% of wild-type enzyme NADPH turnover)
pH optimum: 7.5 (assay at)
Temperature optimum: 22-30 °C (assay at)
Names used: CinA; P450cin

Belsare, K.; Horn, T.; Ruff, A.; Martinez, R.; Magnusson, A.; Holtmann, D.; Schrader, J.; Schwaneberg, U. Directed evolution of P450cin for mediated electron transfer (2017), Protein Eng. Des. Sel., 30, 119-127 .
Organisms: Citrobacter braakii
Protein: cinA (Q8VQF6)
Natural substrates and products: 1,8-cineole + [reduced NADPH-hemoprotein reductase] + O2 -> 2-endo-hydroxy-1,8-cineole + [oxidized NADPH-hemoprotein reductase] + H2O; P450cin catalyzes the stereoselective hydoxylation of 1,8-cineole to 2beta-hydroxy-1,8-cineole. The two electrons necessary for the conversion of 1,8-cineole to 2beta-hydroxy-1,8-cineole are supplied by NADPH and transferred via a FAD-containing cindoxin reductase (CinB), and an FMN-containing cindoxin (CinC) to the heme iron in the active site of P450cin (CinA). The flow of electrons in this multicomponent P450cin system is from NADPH to Fpr via CinC to CinA
Cofactors: cytochrome P450; heme (in the active site); NADPH-hemoprotein reductase (A flavoprotein containing both FMN and FAD. This enzyme catalyses the transfer of electrons from NADPH, an obligatory two-electron donor, to microsomal P-450 monooxygenases, EC 1.14.14._)
Metals and ions: Fe2+ (in the active site heme)
KM: Michaelis-Menten kinetics
Function: evolution (P450cin from Citrobacter braakii is a three-component class I P450 system except that its flavin-containing components resemble class II P450s); the two electrons necessary for the conversion of 1,8-cineole to 2beta-hydroxy-1,8-cineole are supplied by NADPH and transferred via a FAD-containing cindoxin reductase (CinB), and an FMN-containing cindoxin (CinC) to the heme iron in the active site of P450cin (CinA). The flow of electrons in this multicomponent P450cin system is from NADPH to Fpr via CinC to CinA
Variants: construction of a functional P450 CinA-(heme center)-CinC (reductase) fusion protein separated by a linker of 10 amino acid in length, here named as P450cin-ADDCinC, to replace the multi-component system in the hydroxylation of 1,8-cineole. The P450cin-ADD-CinC variant able to hydroxylate 1,8-cineole to 2-beta-hydroxy-1,8-cineole using the alternative electron delivery systems in which zinc dust or a platinum electrode substitute the NADPH as electron source while CoIIIsep acts as electron mediator. Generation of random mutagenesis libraries and expression of mutant libraries; Q385H/V386S/T77N/L88R (directed evolution to generate P450 enzymes suitable for use with alternative electron delivery systems, for P450 monooxygenase P450cin: directed evolution of a previously engineered P450 CinA-10aa-CinC fusion protein (named P450cin-ADD-CinC) to use zinc/cobalt(III) sepulchrate as electron delivery system for an increased hydroxylation activity of 1,8-cineole. Two rounds of sequence saturation mutagenesis (SeSaM) each followed by one round of multiple site-saturation mutagenesis of the P450 CinA-10aa-CinC fusion protein generate a variant Q385H/V386S/T77N/L88R, named KB8, with a 3.8fold increase in catalytic efficiency (0.028 mM/min) compared to P450cin-ADD-CinC (0.007 mM/min). Mutant variant KB8 exhibits a 1.5fold higher product formation compared to the equimolar mixture of CinA, CinC and Fpr using NADPH as cofactor and 4fold higher product formation rate than the P450cin-ADD-CinC mutant. Molecular docking of CoIIIsep into P450cin fusion protein)
Cloning: recombinant expression of enzyme mutants in Escherichia coli strain BL21 Gold (DE3) lacIQ
Names used: CinA; P450cin